# NrdR regulon

Organism: Listeria seeligeri serovar 1/2b str. SLCC3954
Source: RegPrecise 3
Regulator type: Transcription factor
Regulation mode: repressor
Size: 6 genes in 2 operons
Method: comparative genomics reconstruction; positions are relative to the first gene's start codon

Regulated operons:
- nrdD-nrdG. Sites: AAACTTTATCTTGTGG at -61 (score 4); ACACAATATATAGTTA at -29 (score 5.4). Genes: nrdD (lse_0262): Ribonucleotide reductase of class III (anaerobic), large subunit (EC 1.17.4.2); nrdG (lse_0263): Ribonucleotide reductase of class III (anaerobic), activating protein (EC 1.97.1.4).
- nrdA-nrdB-lin2257-lin2256. Sites: CTACTAAATATAGAAT at -366 (score 4.6); ATACTATATATAGTAT at -173 (score 6). Genes: nrdA (lse_2142): Ribonucleotide reductase of class Ia (aerobic), alpha subunit (EC 1.17.4.1); nrdB (lse_2141): Ribonucleotide reductase of class Ia (aerobic), beta subunit (EC 1.17.4.1); lin2257 (lse_2140): flavodoxin; lin2256 (lse_2139): thioredoxin.

Biological process: Deoxyribonucleotide biosynthesis
Effector: Deoxyribonucleotides
Regulator family: NrdR
Regulator locus tag: lse_1477
Regulog: NrdR - Listeriaceae
